pyruvate kinase (EC 2.7.1.40): catalytic mechanism

Pyruvate kinase catalyses the final step of glycolysis and is allosterically regulated by fructose-1,6-bisphosphate. It requires two equivalents divalent cation, one of which binds to the enzyme as a complex with the nucleotide substrate, as well as activation by K+. As opposed to mammalian pyruvate kinase, the bacterial enzyme works in a K+ independent manner. The enzyme is also known to catalyse a variety of side reactions, including the decarboxylation of oxalacetate, the enolisation of pyruvate, ATP-dependent phosphorylation of alpha-hydroxy or alpha-thio carboxylates, ATP- and bicarbonate-dependent phosphorylations of fluoride and of hydroxylamine and to also function as an ATP- and bicarbonate-dependent ATPase. These side activities reflect the capacity of the active site to labilise the gamma-phosphate of ATP or to stabilise the enolate of pyruvate [PMID:9308890]. There are four isozymes of pyruvate kinase in mammals (L, R, M1, M2) encoded by two different genes: PKLR and PKM. The L and R isozymes are generated from the PKLR by differential splicing of RNA; the M1 and M2 forms are produced from the PKM gene by differential splicing. L type is major isozyme in the liver, R is found in red cells, M1 is the main form in muscle, heart and brain, and M2 is found in early fetal tissues as well as in most cancer cells. This entry represents the PKM gene products.
Reference protein: Pyruvate kinase PKM, PKM (P11974) of Oryctolagus cuniculus (Rabbit)
Reaction: hydron (CHEBI:15378) + phosphonatoenolpyruvate (CHEBI:58702) + ADP(3-) (CHEBI:456216) => ATP(4-) (CHEBI:30616) + pyruvate (CHEBI:15361)

Catalytic residues:
- Arg73 (Arg72 in PDB 1pkn chain A, CATH 3.20.20.60): attractive charge-charge interaction, electrostatic stabiliser, steric role
- Lys270 (Lys269 in PDB 1pkn chain A, CATH 3.20.20.60): attractive charge-charge interaction, electrostatic stabiliser, hydrogen bond donor, steric role
- Thr328 (Thr327 in PDB 1pkn chain A, CATH 3.20.20.60): electrostatic stabiliser, hydrogen bond donor, increase acidity
- Arg120 (Arg119 in PDB 1pkn chain A, CATH 2.40.33.10): attractive charge-charge interaction, electrostatic stabiliser, steric role

Mechanism proposal 1 (rating 3 of 3): The reaction of pyruvate kinase is a two step reaction. In the first reaction the phosphate group of PEP is transferred to ADP to produce ATP. The bound enol is then protonated to produce pyruvate in its keto form.
Step 1. Phosphoryl transfer from PEP to M(II)ADP occurs by an apparent SN2 mechanism with an inversion of configuration at the phosphoryl group, to yield the enolate of pyruvate and M(II)ATP. The presence of either a Mn or Mg divalent cation is essential for catalytic activity [PMID:8193145]. The monovalent cation, K+, does not directly contact the substrate or intermediate, but instead is thought to influence the structure of the active site though interactions with the positively charged resides Arg72, Arg119 and Lys269 [PMID:8193145].
Step 2. Thr237 and the Mn(II) cation increase the acidity of water through hydrogen bonding and charge stabilisation, respectively, generating a specific acid to act towards the enolate intermediate. A solvent molecule at the active site stereospecifically protonates the enolate at the 2-si face of the double bond to form keto pyruvate. Kinetic and pH studies have shown the proton to originate from a solvent molecule [PMID:15568816]. The divalent cation is thought to enhance the acidity of the solvent molecule, rather than the monovalent cation [PMID:12562754].
Chemical components: overall product formed, bimolecular nucleophilic substitution, native state of enzyme regenerated, intermediate collapse, dephosphorylation, overall reactant used, intermediate formation, proton transfer
References: Proton Donor in Yeast Pyruvate Kinase: Chemical and Kinetic Properties of the Active Site Thr 298 to Cys Mutant† (PMID:15568816); Role of Lysine 240 in the Mechanism of Yeast Pyruvate Kinase Catalysis† (PMID:10413488); Structure of rabbit muscle pyruvate kinase complexed with Mn2+, K+, and pyruvate. (PMID:8193145); The Proton Transfer Step Catalyzed by Yeast Pyruvate Kinase (PMID:12562754); Ligand-Induced Domain Movement in Pyruvate Kinase: Structure of the Enzyme from Rabbit Muscle with Mg2+, K+, andl-Phospholactate at 2.7 Å Resolution (PMID:9308890); The importance of polarity in the evolution of the K+ binding site of pyruvate kinase. (PMID:25474090); Pyruvate kinase: Function, regulation and role in cancer. (PMID:26277545)
